Organism: Yersinia pseudotuberculosis serotype I (strain IP32953)

Member: Uronate isomerase, gene uxaC (YPTB3478), UniProt Q665N8, EC 5.3.1.12
  D-glucuronate = D-fructuronate [RHEA:13049]
  aldehydo-D-galacturonate = keto-D-tagaturonate [RHEA:27702]
  Evidence for the pathway: by sequence model
Member: Mannonate dehydratase, gene uxuA (YPTB1315), UniProt Q66CT7, EC 4.2.1.8
  D-mannonate = 2-dehydro-3-deoxy-D-gluconate + H2O [RHEA:20097]
  Cofactors: Fe(2+), Mn(2+)
  Function: Catalyzes the dehydration of D-mannonate.
  Evidence for the pathway: by sequence model

Pathway: pentose and glucuronate interconversion (carbohydrate metabolism) in Yersinia pseudotuberculosis serotype I (strain IP32953).
